Relations of Homo sapiens HECTD3 in Comparative Toxicogenomics Database, through Pathway Commons
Gene-to-gene relations here were derived automatically, often by joining two papers through a shared chemical. They need not mean that one gene acts on the other.

HECTD3 is affected by 2,3,7,8-tetrachlorodibenzodioxine [PMID 21632981]; 2,4,6-tribromophenol [PMID 31675489]; 2,4-dibromophenyl 2,4,6-tribromophenyl ether [PMID 31675489]; CGP 52608 [PMID 28238834]; all-trans-retinoic acid [PMID 33167477]; aristolochic acid A [PMID 33212167]; atrazine [PMID 22378314]; cadmium atom [PMID 35301059]; carcinogenic agent [PMID 22269147]; coumestrol [PMID 19167446]; doxorubicin [PMID 29803840]; sunitinib [PMID 31533062]; trichostatin A [PMID 28542535]; valproic acid [PMID 17963808, 19101580, 23179753, 25979313, 28001369, 29154799].
HECTD3 is in a complex with RORA.